RHEA:73683: a 1,2-diacyl-sn-glycero-3-phospho-(1D-myo-inositol) + an N-acylsphing-4-enine = an N-acylsphing-4-enine-(1D-myo-inositol) + a 1,2-diacyl-sn-glycerol

Participants:
- a 1,2-diacyl-sn-glycero-3-phospho-(1D-myo-inositol) [1-phosphatidyl-1D-myo-inositol(1−)]: CHEBI:57880; formula C11H16O13PR2, charge -1; SMILES *C(=O)OC[C@H](COP(=O)([O-])O[C@@H]1[C@H](O)[C@H](O)[C@@H](O)[C@H](O)[C@H]1O)OC(*)=O
- an N-acylsphing-4-enine [N-acylsphingosine]: CHEBI:52639; formula C19H36NO3R, charge 0; SMILES [1*]C(=O)N[C@@H](CO)[C@H](O)/C=C/CCCCCCCCCCCCC
- an N-acylsphing-4-enine-(1D-myo-inositol) [N-acylsphingosine-(1D-myo-inositol)(1−)]: CHEBI:192974; formula C25H46NO11PR, charge -1; SMILES *C(=O)N[C@@H](COP(=O)([O-])O[C@@H]1[C@H](O)[C@H](O)[C@@H](O)[C@H](O)[C@H]1O)[C@H](O)/C=C/CCCCCCCCCCCCC
- a 1,2-diacyl-sn-glycerol [1,2-diacyl-sn-glycerol]: CHEBI:17815; formula C5H6O5R2, charge 0; SMILES [1*]C(=O)OC[C@H](CO)OC([2*])=O
Reaction SMILES (left to right): *C(=O)OC[C@H](COP(=O)([O-])O[C@@H]1[C@H](O)[C@H](O)[C@@H](O)[C@H](O)[C@H]1O)OC(*)=O.[1*]C(=O)N[C@@H](CO)[C@H](O)/C=C/CCCCCCCCCCCCC>>*C(=O)N[C@@H](COP(=O)([O-])O[C@@H]1[C@H](O)[C@H](O)[C@@H](O)[C@H](O)[C@H]1O)[C@H](O)/C([H])=C(\[H])CCCCCCCCCCCCC.[1*]C(=O)OC[C@H](CO)OC([2*])=O
Status: approved, chemically balanced.
Specific form of: an N-acyl-sphingoid base + a 1,2-diacyl-sn-glycero-3-phospho-(1D-myo-inositol) = an inositol-1-phosphoceramide + a 1,2-diacyl-sn-glycerol (RHEA:55588)

Enzymes curated in Swiss-Prot (3 proteins, 2 organisms):
- Trypanosoma brucei brucei: SLS1, Phosphatidylinositol:ceramide inositolphosphotransferase (B3A0L9; physiological direction left-to-right; experimental; PMID:19545591, PMID:20457606, PMID:21899277, PMID:18699867); SLS4, Phosphatidylcholine:ceramide cholinephosphotransferase 4 (B3A0M2; physiological direction left-to-right; experimental; PMID:19545591)
- Trypanosoma brucei brucei (strain 927/4 GUTat10.1): SLS1, Phosphatidylinositol:ceramide inositolphosphotransferase (Q38E53; by similarity)

Literature: PMID:18699867
